Automatic matches of the figure's words to Homo sapiens gene names (unchecked): TMPRSS6, HJV, USF1, STAT3, USF2, EBP, HAMP

Caption: Regulatory pathways in hepcidin expression. In the BMP/Smad pathway, the binding of BMPs to the BMP receptor induces receptor regulated Smads (R-Smads); following phosphorylation, R-Smads heterodimerize with Smad 4 (common Smad) and co-migrate to the nucleus where they bind to the BMP response elements (BMP-RE) in the hepcidin promoter. R-Smads can be inhibited by inhibitory Smads (I-Smads). An iron sensor complex which may include HFE, TfR2, HJV and TMPRSS6, is regulated by transferrin-bound iron (Tf-Fe). This (hypothetical) complex transmits iron signals via ERK1/2 for activation of a putative iron-responsive transcription factor which binds to the hepcidin promoter or modulates Smad phosphorylation and influences levels of hepcidin expression. Homo- and/or heterodimers of USF1/USF2 compete with HIF-1 for binding to the E-boxes; the signals for this may be generated by the iron sensor complex. The inflammatory (JAK-STAT) pathway engages IL-6 and its receptor, causing phosphorylation of the Janus kinase; this phosphorylates STAT3 which subsequently forms homodimers and translocates to the nucleus where they bind to the interferon γ-activation sequence (GAS) on the hepcidin promoter to drive transcription. The C/EBPs may also be regulated by this pathway (shown with a stippled arrow). The JAK-STAT pathway can be inhibited by the suppressors of cytokine signaling (SOCS), phosphotyrosine phosphatases (SHPS) and PIAS (Protein Inhibitor of Activated STAT). Both the SOCS and SHPs are induced by IL-6 but inhibit JAK-STAT signaling in a negative feed-back loop.
Paper: Genetic variation in hepcidin expression and its implications for phenotypic differences in iron metabolism. Henry K. Bayele, et al. Haematologica. 2009 Sep;94(9):1185-1188. PMC2738707, Figure 1
Pathway figure: Regulatory pathways in hepcidin expression
